Curated chemical-gene interactions, Comparative Toxicogenomics Database
Organism: organism not stated

Interactions in context:
- the compound binds to and results in decreased activity of HRH1 protein (PMID 7650688)

Compound: phenindamine (MeSH C005430)
